Relations of Homo sapiens OPRM1 in Comparative Toxicogenomics Database, through Pathway Commons
Gene-to-gene relations here were derived automatically, often by joining two papers through a shared chemical. They need not mean that one gene acts on the other.

OPRM1 changes the state of FGF2 [PMID 20564181]; MAPK1 [PMID 21978284]; MAPK3 [PMID 21978284].
OPRM1 has its expression controlled by GATA3 [PMID 16434616]; IL4 [PMID 16434616]; STAT5A [PMID 16434616]; STAT6 [PMID 8602263, 9736340, 10586089, 11572871, 11839568, 14634100 and 4 more]; TNF.
OPRM1 has its state changed by ACHE [PMID 226904, 2557556, 3011487, 3015659, 6131355, 8968362 and 8 more]; BCHE [PMID 226904, 2557556, 3011487, 3015659, 6131355, 8968362 and 8 more]; CES2 [PMID 226904, 2557556, 3011487, 3015659, 6131355, 8930175 and 8 more]; CYP2D6 [PMID 226904, 2557556, 3011487, 3015659, 6131355, 8968362 and 10 more].
OPRM1 is affected by 5-aza-2'-deoxycytidine [PMID 22262103]; 7-Benzylidenenaltrexone; 7-Hydroxymitragynine [PMID 27192616, 32734307, 35072756]; Aflatoxin B2 alpha [PMID 30157460]; Bardoxolone methyl [PMID 28790194]; CGP 52608 [PMID 28238834]; Delta(9)-tetrahydrocannabinol [PMID 16434616]; Leu-enkephalin [PMID 26476280]; Mitragynine [PMID 23608241, 27192616, 32734307]; Nalmefene; S-(1,2-dichlorovinyl)-L-cysteine [PMID 35811015]; aflatoxin B1 [PMID 27153756]; all-trans-retinoic acid [PMID 23608241]; alvimopan; benzo[a]pyrene [PMID 27901495]; buprenorphine [PMID 21866885]; butorphanol [PMID 17909753, 32734307]; capsaicin [PMID 12406535]; carfentanil; cocaine [PMID 15953495]; cycloheximide [PMID 16434616]; dynorphin A [PMID 26476280]; fentanyl [PMID 17240843, 21957251, 23300227]; hydromorphone [PMID 32734307, 35072756]; lipopolysaccharide [PMID 35811015].
OPRM1 is affected by methotrexate [PMID 24449571]; methylnaltrexone; morphine [PMID 11106302, 17996026, 18652891, 21957251, 23300227, 23608241 and 2 more]; naloxone [PMID 16489449, 23608241, 27192616]; naltrexone; paraquat [PMID 26498265]; phorbol 13-acetate 12-myristate [PMID 11901219]; sodium arsenite [PMID 28589171]; sulfasalazine [PMID 11901219]; tamoxifen [PMID 27936172]; tapentadol; tianeptine [PMID 32734307]; valproic acid [PMID 29154799].
OPRM1 is in a complex with RORA.